# Ganglioside

SwissLipids class SLM:000489918.
Abbreviation: Ganglio
Synonyms: Ganglio-series
Parent class: Ceramides and derivatives; Glycosphingolipids
ChEBI: CHEBI:28892
Subclasses: Ganglioside GM2; Ganglioside GA1; Ganglioside GA2; Ganglioside Gb3; Ganglioside GD1; Ganglioside GD2; Ganglioside GD3; Ganglioside GM1; Ganglioside GM2; Ganglioside GM3; Ganglioside GM4; Ganglioside GP1; Ganglioside GQ1; Ganglioside GT1; Ganglioside GT2; Ganglioside GT3
Lipid structures in the class: 61